SDHD (Homo sapiens): relations recorded in Recon X
Pathway Commons derived these pairs by rule from the database's reactions. Any PMIDs belong to those reactions, and may not test the pair.

SDHD catalyses a step that follows the step catalysed by ACADL [PMID 1047780, 6945861, 8973539, 9469587, 9819701, 10407780 and 2 more]; ACADM [PMID 1047780, 6945861, 8973539, 9469587, 9819701, 10407780 and 1 more]; ACADSB [PMID 1047780, 6945861, 8973539, 9469587, 9819701, 10407780 and 1 more]; ACOX1 [PMID 1047780, 6945861, 8973539, 10407780, 11135616, 11356167]; ETFA [PMID 3170610, 6945861, 7601336]; ETFB [PMID 3170610, 6945861, 7601336]; FASN [PMID 4424886, 4441366, 5099217, 6945861, 8329439, 10585886 and 3 more]; FDFT1 [PMID 656447, 3190233, 6945861, 7616245, 7814412]; FH [PMID 6945861, 16774737, 17111171, 17111172]; LDHA [PMID 4066712, 6945861, 7814412]; LDHAL6B [PMID 4066712, 6945861, 7814412]; LDHB [PMID 4066712, 6945861, 7814412]; OXCT1 [PMID 6945861, 8682198, 8751852, 10964512, 11756565, 14249115 and 11 more]; OXCT2 [PMID 6945861, 8682198, 8751852, 10964512, 11756565, 14249115 and 11 more]; SLC25A10 [PMID 3587497, 4441366, 6945861, 14598172]; SLC6A12 [PMID 7646513, 10505788, 12719981]; SUCLA2 [PMID 6945861, 8682198, 9765290, 9765291, 10727444, 13181903 and 16 more]; SUCLG1 [PMID 6945861, 8682198, 9765290, 9765291, 10727444, 13181903 and 17 more]; SUCLG2 [PMID 6945861, 8682198, 9765290, 9765291, 10727444, 13181903 and 16 more]; UROD [PMID 4424886, 4441366, 5099217, 6945861, 8329439, 10585886 and 1 more].
SDHD catalyses a step that precedes the step catalysed by ABCD1 [PMID 6945861, 14598172]; ACAA2 [PMID 6945861, 20195903, 20490924]; ACAD10 [PMID 2565344, 3035565, 6945861, 7698750, 8276399, 12359132 and 2 more]; ACAD11 [PMID 2565344, 3035565, 6945861, 7698750, 8276399, 12359132 and 2 more]; ACAD8 [PMID 2565344, 3035565, 6945861, 7698750, 8276399, 11013134 and 3 more]; ACAD9 [PMID 2565344, 3035565, 6945861, 7698750, 8276399, 12359132 and 2 more]; ACADL [PMID 1047780, 6945861, 8973539, 9469587, 9819701, 10407780 and 2 more]; ACADM [PMID 1047780, 1730577, 1912723, 2565344, 3035565, 6945861 and 15 more]; ACADS [PMID 2565344, 3035565, 6945861, 7698750, 8276399, 12359132 and 4 more]; ACADSB [PMID 1047780, 2565344, 3035565, 6945861, 7698750, 8276399 and 9 more]; ACADVL [PMID 6945861, 9510849, 11427448, 11751554, 20195903, 20490924 and 1 more]; ACOX1 [PMID 1047780, 6945861, 8973539, 10407780, 11135616, 11356167]; BHMT [PMID 7646513, 9281325, 10505788]; BHMT2 [PMID 7646513, 9281325, 10505788]; CHDH [PMID 6945861, 15321791]; DMGDH [PMID 1123190, 6945861, 10767172]; ECHS1 [PMID 1730577, 1912723, 6945861, 7318031, 20195903, 20490924]; FASN [PMID 4424886, 4441366, 5099217, 6945861, 8329439, 10585886 and 3 more]; FDFT1 [PMID 656447, 3190233, 6945861, 7616245, 7814412]; FH [PMID 6945861, 8200987, 8682198, 14249115, 14946179, 15652751 and 15 more]; GCDH [PMID 6945861]; GPD2 [PMID 6945861, 8549872, 11385633]; HADH [PMID 6945861, 20195903, 20490924]; HADHB [PMID 6945861, 20195903, 20490924]; IVD [PMID 6945861, 9214289].
SDHD catalyses a step that precedes the step catalysed by LDHA [PMID 4066712, 6945861, 7814412]; LDHAL6B [PMID 4066712, 6945861, 7814412]; LDHB [PMID 4066712, 6945861, 7814412]; OXCT1 [PMID 6945861, 10964512, 11756565]; OXCT2 [PMID 6945861, 10964512, 11756565]; PIPOX [PMID 6945861, 10444331]; PRODH [PMID 6945861, 10192398]; SARDH [PMID 6945861, 10444331]; SLC25A10 [PMID 3587497, 4441366, 6945861, 14598172]; SLC6A12 [PMID 7646513, 10505788, 12719981]; SUCLA2 [PMID 6945861, 9765291]; SUCLG1 [PMID 6945861, 9765291]; SUCLG2 [PMID 6945861, 9765291]; UROD [PMID 4424886, 4441366, 5099217, 6945861, 8329439, 10585886 and 1 more].
SDHD controls consumption of FAD [PMID 6945861]; betaine aldehyde [PMID 7646513, 10505788]; fumarate(2-) [PMID 6945861]; glycine betaine [PMID 7646513, 10505788]; succinate(2-) [PMID 6945861, 8682198, 14249115, 14946179, 15652751, 15987702 and 8 more].
SDHD controls production of FAD [PMID 6945861]; betaine aldehyde [PMID 7646513, 10505788]; fumarate(2-) [PMID 6945861, 8682198, 14249115, 14946179, 15652751, 15987702 and 8 more]; glycine betaine [PMID 7646513, 10505788]; succinate(2-) [PMID 6945861].
SDHD is in a complex with SDHA [PMID 11803021, 14681455, 30030361]; SDHB [PMID 11803021, 14681455, 30030361]; SDHC [PMID 11803021, 14681455, 30030361].